Traf7 (MGI:MGI:3042141)
GO-CAM causal activity model. Organism: Mus musculus.

Annotated activities:
- Traf7 acts causally upstream of or within positive regulation of protein sumoylation [direct assay: PMID 16162816]
- Traf7 acts causally upstream of or within apoptotic process [sequence orthology: PMID 15001576]
- Traf7 acts causally upstream of or within negative regulation of transcription by RNA polymerase II [direct assay: PMID 16162816]
- Traf7 acts causally upstream of or within positive regulation of MAPK cascade [sequence orthology: PMID 15001576]
- Traf7 acts causally upstream of or within cellular response to interleukin-6 [direct assay: PMID 16162816]
- Traf7 acts causally upstream of or within regulation of protein localization [direct assay: PMID 16162816]
- Traf7 has protein binding; input Myb [physical interaction: PMID 16162816]
Other statements:
- Traf7 (located in cytosol) [direct assay: PMID 16162816]
- Traf7 (located in nucleus) [direct assay: PMID 16162816]
- Traf7 (located in perinuclear region of cytoplasm) [direct assay: PMID 16162816]